MNXR203841: reaction in the MetaNetX namespace

Reaction: aflatoxin B1 triol (MNXM10359) + NADP(+) (MNXM5) = aflatoxin B1 C(6a)-monoaldehyde (MNXM10642) + 2 H(+) (MNXM1) + NADPH (MNXM738702)
Mass and charge balanced.
Compounds:
- aflatoxin B1 triol (MNXM10359; chebi:53108), C17H18O8, charge 0, SMILES COC1=C2C3=C(C(=O)CC3)C(=O)OC2=C(C(CO)C(O)CO)C(O)=C1
- NADP(+) (MNXM5; chebi:58349), C21H25N7O17P3, charge -3, SMILES NC(=O)C1=CC=C[N+]([C@@H]2O[C@H](COP(=O)([O-])OP(=O)([O-])OC[C@H]3O[C@@H](N4C=NC5=C4N=CN=C5N)[C@H](OP(=O)([O-])[O-])[C@@H]3O)[C@@H](O)[C@H]2O)=C1
- aflatoxin B1 C(6a)-monoaldehyde (MNXM10642; chebi:233587), C17H15O8, charge -1, SMILES COC1=C2C3=C(C(=O)CC3)C(=O)OC2=C(C(C=O)C(O)CO)C([O-])=C1
- H(+) (MNXM1; mnx:PROTON), H, charge 1, SMILES [H+]
- NADPH (MNXM738702; chebi:57783), C21H26N7O17P3, charge -4, SMILES NC(=O)C1=CN([C@@H]2O[C@H](COP(=O)([O-])OP(=O)([O-])OC[C@H]3O[C@@H](N4C=NC5=C4N=CN=C5N)[C@H](OP(=O)([O-])[O-])[C@@H]3O)[C@@H](O)[C@H]2O)C=CC1

The same reaction in each source database:
- Rhea 84063: aflatoxin B1 C(6a)-monoaldehyde + NADPH + 2 H(+) = aflatoxin B1 triol + NADP(+)
